Regulon: RhaR regulon
Species: Enterococcus faecalis V583
Database: RegPrecise 3
Biological process: Rhamnose utilization
Effector: Rhamnose
Regulator family: AraC
Regulator locus tag: EF0432
Regulog: RhaR - Enterococcaceae
Regulator type: Transcription factor
Regulation mode: activator
Size: 4 genes in 1 operons
Method: comparative genomics reconstruction; positions are relative to the first gene's start codon

Regulated operons:
Operon rhaB-rhaA-rhaD-rhaM
  Site: CAAGATAGTACAATTATATCTCAAAATTGT at -129 (score 8.5)
  rhaB (EF0433): Rhamnulokinase (EC 2.7.1.5)
  rhaA (EF0434): L-rhamnose isomerase (EC 5.3.1.14)
  rhaD (EF0435): Rhamnulose-1-phosphate aldolase (EC 4.1.2.19)
  rhaM (EF0436): L-rhamnose mutarotase
